Curated chemical-gene interactions, Comparative Toxicogenomics Database
Organism: Homo sapiens

Interactions in context:
- [malvidin-3-glucoside co-treated with the compound] results in increased expression of AQP3 mRNA (PMID 33294640)

Compound: petunidin-3-glucoside (MeSH C455107)
